Type: protein
Organism: Homo sapiens

Targets:
[this protein] up-regulates the activity of B-Lymphocyte_diff (phenotype) (indirect). PMID 11460154
[this protein] up-regulates the activity of [this protein] by binding. PMID 12805554
[this protein] increases the expression of NPPB by transcriptional regulation (indirect). PMID 20170659

Regulator: XBP1
Identifier: P17861
Protein name: X-box-binding protein 1